# heptaprenyl diphosphate synthase component 1
KEGG ortholog K00805
Symbol: hepS
EC: 2.5.1.30

Reactions catalysed
* trans,trans-Farnesyl diphosphate + 4 Isopentenyl diphosphate <=> all-trans-Heptaprenyl diphosphate + 4 Diphosphate (R09247)

Pathways
* Terpenoid backbone biosynthesis (map00900)
* Biosynthesis of secondary metabolites (map01110)

Functional classification
* KEGG Orthology (KO) > Brite Hierarchies > Protein families: metabolism > Prenyltransferases
* Enzymes > 2. Transferases > 2.5  Transferring alkyl or aryl groups, other than methyl groups > 2.5.1  Transferring alkyl or aryl groups, other than methyl groups (only sub-subclass identified to date) > 2.5.1.30  heptaprenyl diphosphate synthase
* Prenyltransferases > Terpene biosynthesis > Prenyl diphosphate synthase

Genes in model organisms
* Bacillus subtilis subsp. subtilis 168: hepS

Cross-references
* GO: 0036422

References
* Leatherbarrow AJ et al. The gerC locus of Bacillus subtilis, required for menaquinone biosynthesis, is concerned only indirectly with spore germination. Microbiology 144 ( Pt 8):2125-30 (1998) PMID:9720033
